Multiaminoacyl-tRNA synthetase
Type: complex
Organism: Homo sapiens
Identifier: SIGNOR-C472
Members: EEF1E1, EPRS1, DARS1, IARS1, QARS1, RARS1, MARS1, AIMP1, AIMP2, KARS1, LARS1

Targets:
Multiaminoacyl-tRNA synthetase (complex) up-regulates the quantity of AMP (small molecule) by chemical modification. PMID 28271488
Multiaminoacyl-tRNA synthetase (complex) up-regulates the quantity of Arg-tRNA(Arg) (small molecule) by chemical modification. PMID 28271488
Multiaminoacyl-tRNA synthetase (complex) up-regulates the quantity of Asp-tRNA(Asp) (small molecule) by chemical modification. PMID 28271488
Multiaminoacyl-tRNA synthetase (complex) up-regulates the quantity of Gln-tRNA(Gln) (small molecule) by chemical modification. PMID 28271488
Multiaminoacyl-tRNA synthetase (complex) up-regulates the quantity of Glu-tRNA(Glu) (small molecule) by chemical modification. PMID 28271488
Multiaminoacyl-tRNA synthetase (complex) up-regulates the quantity of Ile-tRNA(Ile) (small molecule) by chemical modification. PMID 28271488
Multiaminoacyl-tRNA synthetase (complex) up-regulates the quantity of Leu-tRNA(Leu) (small molecule) by chemical modification. PMID 28271488
Multiaminoacyl-tRNA synthetase (complex) up-regulates the quantity of Lys-tRNA(Lys) (small molecule) by chemical modification. PMID 28271488
Multiaminoacyl-tRNA synthetase (complex) up-regulates the quantity of Met-tRNA(Met) (chemical) by chemical modification. PMID 28271488
Multiaminoacyl-tRNA synthetase (complex) up-regulates the quantity of Pro-tRNA(Pro) (small molecule) by chemical modification. PMID 28271488
Multiaminoacyl-tRNA synthetase (complex) up-regulates the quantity of alpha-aminoacyl-tRNA (small molecule) by chemical modification. PMID 14660560
Multiaminoacyl-tRNA synthetase (complex) up-regulates the quantity of diphosphate(3-) (small molecule) by chemical modification. PMID 28271488
Multiaminoacyl-tRNA synthetase (complex) down-regulates the quantity of ATP(4-) (small molecule) by chemical modification. PMID 28271488
Multiaminoacyl-tRNA synthetase (complex) down-regulates the quantity of arginine (small molecule) by chemical modification. PMID 28271488
Multiaminoacyl-tRNA synthetase (complex) down-regulates the quantity of aspartic acid (small molecule) by chemical modification. PMID 28271488
Multiaminoacyl-tRNA synthetase (complex) down-regulates the quantity of glutamic acid (small molecule) by chemical modification. PMID 28271488
Multiaminoacyl-tRNA synthetase (complex) down-regulates the quantity of glutamine (small molecule) by chemical modification. PMID 28271488
Multiaminoacyl-tRNA synthetase (complex) down-regulates the quantity of isoleucine (small molecule) by chemical modification. PMID 28271488
Multiaminoacyl-tRNA synthetase (complex) down-regulates the quantity of leucine (small molecule) by chemical modification. PMID 28271488
Multiaminoacyl-tRNA synthetase (complex) down-regulates the quantity of lysine (small molecule) by chemical modification. PMID 28271488
Multiaminoacyl-tRNA synthetase (complex) down-regulates the quantity of methionine (small molecule) by chemical modification. PMID 28271488
Multiaminoacyl-tRNA synthetase (complex) down-regulates the quantity of proline (small molecule) by chemical modification. PMID 28271488
Multiaminoacyl-tRNA synthetase (complex) down-regulates the quantity of tRNA(Arg) (small molecule) by chemical modification. PMID 28271488
Multiaminoacyl-tRNA synthetase (complex) down-regulates the quantity of tRNA(Asp) (small molecule) by chemical modification. PMID 28271488
Multiaminoacyl-tRNA synthetase (complex) down-regulates the quantity of tRNA(Gln) (small molecule) by chemical modification. PMID 28271488
Multiaminoacyl-tRNA synthetase (complex) down-regulates the quantity of tRNA(Glu) (small molecule) by chemical modification. PMID 28271488
Multiaminoacyl-tRNA synthetase (complex) down-regulates the quantity of tRNA(Ile) (small molecule) by chemical modification. PMID 28271488
Multiaminoacyl-tRNA synthetase (complex) down-regulates the quantity of tRNA(Leu) (small molecule) by chemical modification. PMID 28271488
Multiaminoacyl-tRNA synthetase (complex) down-regulates the quantity of tRNA(Lys) (small molecule) by chemical modification. PMID 28271488
Multiaminoacyl-tRNA synthetase (complex) down-regulates the quantity of tRNA(Met) (small molecule) by chemical modification. PMID 28271488
Multiaminoacyl-tRNA synthetase (complex) down-regulates the quantity of tRNA(Pro) (small molecule) by chemical modification. PMID 28271488